Relations of Homo sapiens 4-nitrophenolate in HumanCyc, through Pathway Commons
Pathway Commons derived these pairs by rule from the database's reactions. Any PMIDs belong to those reactions, and may not test the pair.

4-nitrophenolate is produced from paraoxon; parathion; parathion-methyl.